Polypeptide chain elongation in Canis lupus familiaris (Dog) (Canis familiaris)

Class: Protein biosynthesis

Member: Elongation factor Tu, mitochondrial, gene TUFM, UniProt P54835, EC 3.6.5.3
  GTP + H2O => GDP + phosphate + H(+) [RHEA:19669]
  Location: Mitochondrion matrix
  Evidence for the pathway: by similarity
